Possible Homo sapiens genes, matched automatically to the figure's text: FZD2, LRP6, LRP5, RHO, APC, CTNNB1

Caption: A) The Canonical Pathway signals via the frizzled (FZD) family of G-protein coupled receptors; B) Wnt/Ca2+ Pathway (Non-Canonical); C) Planar Cell Polarity (Non-Canonical).
Paper: Phase Ib Results of the Rational Combination of Selumetinib and Cyclosporin A in Advanced Solid Tumors with an Expansion Cohort in Metastatic Colorectal Cancer. Anuradha Krishnamurthy, et al. Cancer Res. 2018 Sep 15;78(18):5398-5407. PMC6139073, F1
Pathway figure: Wingless/integrated (Wnt) signaling pathway
